An enzyme

## Reaction
  CTP + 2,3-bis-(O-geranylgeranyl)-sn-glycerol 1-phosphate = diphosphate + CDP-2,3-bis-(O-geranylgeranyl)-sn-glycerol

## Reactions in KEGG
  CTP + 2,3-Bis-(O-geranylgeranyl)-sn-glycerol 1-phosphate <=> Diphosphate + CDP-2,3-bis-(O-geranylgeranyl)-sn-glycerol (R08966)

## Substrates
  CTP; 2,3-bis-(O-geranylgeranyl)-sn-glycerol 1-phosphate

## Products
  diphosphate; CDP-2,3-bis-(O-geranylgeranyl)-sn-glycerol

## Pathways
  Glycerophospholipid metabolism (map00564)
  Biosynthesis of secondary metabolites (map01110)

This enzyme is CDP-2,3-bis-(O-geranylgeranyl)-sn-glycerol synthase.
EC 2.7.7.67
Class: Transferases > Transferring phosphorus-containing groups > Nucleotidyltransferases
Systematic name: CTP:2,3-bis-(O-geranylgeranyl)-sn-glycerol 1-phosphate cytidylyltransferase
Also called: carS (gene name); CDP-2,3-di-O-geranylgeranyl-sn-glycerol synthase; CTP:2,3-GG-GP ether cytidylyltransferase; CTP:2,3-di-O-geranylgeranyl-sn-glycero-1-phosphate cytidyltransferase; CDP-2,3-bis-O-(geranylgeranyl)-sn-glycerol synthase; CTP:2,3-bis-O-(geranylgeranyl)-sn-glycero-1-phosphate cytidylyltransferase; CDP-unsaturated archaeol synthase; CDP-archaeol synthase (incorrect)

## Comment
  This enzyme catalyses one of the steps in the biosynthesis of polar lipids in archaea, which are characterized by having an sn-glycerol 1-phosphate backbone rather than an sn-glycerol 3-phosphate backbone as is found in bacteria and eukaryotes [1]. The enzyme requires Mg2+ and K+ for maximal activity [1].

## Orthologs
  CDP-2,3-bis-(O-geranylgeranyl)-sn-glycerol synthase (carS, K19664)

## History
  EC 2.7.7.67 created 2009, modified 2014

## References
  Morii H et al. CTP:2,3-di-O-geranylgeranyl-sn-glycero-1-phosphate cytidyltransferase in the methanogenic archaeon Methanothermobacter thermoautotrophicus. J Biol Chem 275:36568-74 (2000) PMID:10960477
  Morii H and Koga Y. CDP-2,3-Di-O-geranylgeranyl-sn-glycerol:L-serine O-archaetidyltransferase (archaetidylserine synthase) in the methanogenic archaeon Methanothermobacter thermautotrophicus. J Bacteriol 185:1181-9 (2003) PMID:12562787
  Jain S et al. Identification of CDP-archaeol synthase, a missing link of ether lipid biosynthesis in Archaea. Chem Biol 21:1392-401 (2014) PMID:25219966
